Organism: Arabidopsis thaliana
Source: PlantRegMap (part 1 of 2)

Targets (1093):
- LHY (AT1G01060), Homeodomain-like superfamily protein: ChIP-seq (seedling)
- AT1G01150, Homeodomain-like protein with RING/FYVE/PHD-type zinc finger domain-containing protein: ChIP-seq (seedling)
- AT1G01500, Erythronate-4-phosphate dehydrogenase family protein: ChIP-seq (seedling)
- AN (AT1G01510), NAD(P)-binding Rossmann-fold superfamily protein: ChIP-seq (seedling)
- CYP86A4 (AT1G01600), cytochrome P450, family 86, subfamily A, polypeptide 4: ChIP-seq (seedling)
- AT1G01640, BTB/POZ domain-containing protein: ChIP-seq (seedling)
- KEA1 (AT1G01790), K+ efflux antiporter 1: ChIP-seq (seedling)
- PFC1 (AT1G01860), Ribosomal RNA adenine dimethylase family protein: ChIP-seq (seedling)
- ARK2 (AT1G01950), armadillo repeat kinesin 2: ChIP-seq (seedling)
- AT1G02420, Pentatricopeptide repeat (PPR) superfamily protein: ChIP-seq (seedling)
- CSLD5 (AT1G02730), cellulose synthase-like D5: ChIP-seq (seedling)
- BGLU11 (AT1G02850), beta glucosidase 11: ChIP-seq (seedling)
- AT1G03030, P-loop containing nucleoside triphosphate hydrolases superfamily protein: ChIP-seq (seedling)
- ATDUF1 (AT1G03300), agenet domain protein (DOMAIN OF UNKNOWN FUNCTION 724 1): ChIP-seq (seedling)
- DBE1 (AT1G03310), debranching enzyme 1: ChIP-seq (seedling)
- AT1G03400, 2-oxoglutarate (2OG) and Fe(II)-dependent oxygenase superfamily protein: ChIP-seq (seedling)
- POR C (AT1G03630), protochlorophyllide oxidoreductase C: ChIP-seq (seedling)
- TPR2 (AT1G04130), Tetratricopeptide repeat (TPR)-like superfamily protein: ChIP-seq (seedling)
- AT1G04300, TRAF-like superfamily protein: ChIP-seq (seedling)
- AT1G04425, ncRNA: ChIP-seq (seedling)
- AT1G04590, PPR containing-like protein: ChIP-seq (seedling)
- SPS3F (AT1G04920), sucrose phosphate synthase 3F: ChIP-seq (seedling)
- AT1G04970, lipid-binding serum glycoprotein family protein: ChIP-seq (seedling)
- AT1G05120, Helicase protein with RING/U-box domain-containing protein: ChIP-seq (seedling)
- KMS2 (AT1G05360), vacuole membrane-like protein: ChIP-seq (seedling)
- AT1G05370, Sec14p-like phosphatidylinositol transfer family protein: ChIP-seq (seedling)
- AT1G05440, C-8 sterol isomerase: ChIP-seq (seedling)
- AT1G05650, Pectin lyase-like superfamily protein: ChIP-seq (seedling)
- AT1G05840, Eukaryotic aspartyl protease family protein: ChIP-seq (seedling)
- RHON1 (AT1G06190), Rho termination factor: ChIP-seq (seedling)
- EXO70B2 (AT1G07000), exocyst subunit exo70 family protein B2: ChIP-seq (seedling)
- SLP1 (AT1G07010), Calcineurin-like metallo-phosphoesterase superfamily protein: ChIP-seq (seedling)
- UGT71C3 (AT1G07260), UDP-glucosyl transferase 71C3: ChIP-seq (seedling)
- AT1G07500, uncharacterized protein: ChIP-seq (seedling)
- AT1G07560, Leucine-rich repeat protein kinase family protein: ChIP-seq (seedling)
- AT1G07660, Histone superfamily protein: ChIP-seq (seedling)
- AT1G07860, Serine/Threonine-kinase RLCKVII protein: ChIP-seq (seedling)
- RNL (AT1G07910), RNAligase: ChIP-seq (seedling)
- AT1G08050, Zinc finger (C3HC4-type RING finger) family protein: ChIP-seq (seedling)
- AXS2 (AT1G08200), UDP-D-apiose/UDP-D-xylose synthase 2: ChIP-seq (seedling)
- AT1G08315, ARM repeat superfamily protein: ChIP-seq (seedling)
- AT1G09130, ATP-dependent caseinolytic (Clp) protease/crotonase family protein: ChIP-seq (seedling)
- AT1G09150, pseudouridine synthase and archaeosine transglycosylase (PUA) domain-containing protein: ChIP-seq (seedling)
- AT1G09995, DNA repair DEAD helicase RAD3/XP-D subfamily protein: ChIP-seq (seedling)
- GRP23 (AT1G10270), glutamine-rich protein 23: ChIP-seq (seedling)
- AT1G10320, Zinc finger C-x8-C-x5-C-x3-H type family protein: ChIP-seq (seedling)
- AT1G10330, Tetratricopeptide repeat (TPR)-like superfamily protein: ChIP-seq (seedling)
- GSTU18 (AT1G10360), glutathione S-transferase TAU 18: ChIP-seq (seedling)
- AT1G10417, RUN/FYVE domain protein: ChIP-seq (seedling)
- AT1G10490, GNAT acetyltransferase (DUF699): ChIP-seq (seedling)
- emb2004 (AT1G10510), RNI-like superfamily protein: ChIP-seq (seedling)
- Pol{lambda} (AT1G10520), DNA polymerase lambda (POLL): ChIP-seq (seedling)
- AT1G10690, cyclin-dependent kinase inhibitor: ChIP-seq (seedling)
- FD1 (AT1G10960), ferredoxin 1: ChIP-seq (seedling)
- AT1G11410, S-locus lectin protein kinase family protein: ChIP-seq (seedling)
- AT1G11630, Tetratricopeptide repeat (TPR)-like superfamily protein: ChIP-seq (seedling)
- RBP45B (AT1G11650), RNA-binding (RRM/RBD/RNP motifs) family protein: ChIP-seq (seedling)
- AT1G11670, MATE efflux family protein: ChIP-seq (seedling)
- AT1G11785, uncharacterized protein: ChIP-seq (seedling)
- AT1G12150, weak chloroplast movement under blue light protein (DUF827): ChIP-seq (seedling)
- AT1G12160, Flavin-binding monooxygenase family protein: ChIP-seq (seedling)
- AT1G12211, uncharacterized protein: ChIP-seq (seedling)
- RPS5 (AT1G12220), Disease resistance protein (CC-NBS-LRR class) family: ChIP-seq (seedling)
- HPR3 (AT1G12550), D-isomer specific 2-hydroxyacid dehydrogenase family protein: ChIP-seq (seedling)
- RPF1 (AT1G12700), RNA processing FACTOR: ChIP-seq (seedling)
- RBL6 (AT1G12750), RHOMBOID-like protein 6: ChIP-seq (seedling)
- GLE1 (AT1G13120), nucleoporin GLE1-like protein: ChIP-seq (seedling)
- AT1G13310, Endosomal targeting BRO1-like domain-containing protein: ChIP-seq (seedling)
- ST4B (AT1G13420), sulfotransferase 4B: ChIP-seq (seedling)
- AT1G13780, F-box/RNI-like/FBD-like domains-containing protein: ChIP-seq (seedling)
- QUL1 (AT1G13860), QUASIMODO2 LIKE 1: ChIP-seq (seedling)
- AT1G14330, Galactose oxidase/kelch repeat superfamily protein: ChIP-seq (seedling)
- GAT1_2.1 (AT1G15040), Class I glutamine amidotransferase-like superfamily protein: ChIP-seq (seedling)
- AT1G15165, RING/FYVE/PHD zinc finger superfamily protein: ChIP-seq (seedling)
- AT1G15280, CASC3/Barentsz eIF4AIII binding protein: ChIP-seq (seedling)
- AT1G15290, Tetratricopeptide repeat (TPR)-like superfamily protein: ChIP-seq (seedling)
- GA3OX1 (AT1G15550), gibberellin 3-oxidase 1: ChIP-seq (seedling)
- AT1G15760, Sterile alpha motif (SAM) domain-containing protein: ChIP-seq (seedling)
- AT1G15840, uncharacterized protein: ChIP-seq (seedling)
- AT1G15885, uncharacterized protein: ChIP-seq (seedling)
- AT1G16100, tRNA-Lys: ChIP-seq (seedling)
- WAKL6 (AT1G16110), wall associated kinase-like 6: ChIP-seq (seedling)
- WAKL2 (AT1G16130), wall associated kinase-like 2: ChIP-seq (seedling)
- AT1G16210, coiled-coil protein: ChIP-seq (seedling)
- GAPCP-2 (AT1G16300), glyceraldehyde-3-phosphate dehydrogenase of plastid 2: ChIP-seq (seedling)
- CYCB3;1 (AT1G16330), cyclin b3;1: ChIP-seq (seedling)
- VHP2;2 (AT1G16780), Inorganic H pyrophosphatase family protein: ChIP-seq (seedling)
- FUG1 (AT1G17220), Translation initiation factor 2, small GTP-binding protein: ChIP-seq (seedling)
- AT1G17620, Late embryogenesis abundant (LEA) hydroxyproline-rich glycoprotein family: ChIP-seq (seedling)
- CSTF77 (AT1G17760), Tetratricopeptide repeat (TPR)-like superfamily protein: ChIP-seq (seedling)
- ABCG11 (AT1G17840), white-brown complex-like protein: ChIP-seq (seedling)
- AT1G17850, Rhodanese/Cell cycle control phosphatase superfamily protein: ChIP-seq (seedling)
- AT1G17860, Kunitz family trypsin and protease inhibitor protein: ChIP-seq (seedling)
- GER2 (AT1G17890), NAD(P)-binding Rossmann-fold superfamily protein: ChIP-seq (seedling)
- ATMPK8 (AT1G18150), Protein kinase superfamily protein: ChIP-seq (seedling)
- AT1G18415, ncRNA: ChIP-seq (seedling)
- ARP4 (AT1G18450), actin-related protein 4: ChIP-seq (seedling)
- MAML-4 (AT1G18500), methylthioalkylmalate synthase-like 4: ChIP-seq (seedling)
- AT1G18940, Nodulin-like / Major Facilitator Superfamily protein: ChIP-seq (seedling)
- AT1G18980, RmlC-like cupins superfamily protein: ChIP-seq (seedling)
- AT1G19170, Pectin lyase-like superfamily protein: ChIP-seq (seedling)
- AT1G20320, Haloacid dehalogenase-like hydrolase (HAD) superfamily protein: ChIP-seq (seedling)
- AT1G20490, AMP-dependent synthetase and ligase family protein: ChIP-seq (seedling)
- OPCL1 (AT1G20510), OPC-8:0 CoA ligase1: ChIP-seq (seedling)
- AT1G20515, ncRNA: ChIP-seq (seedling)
- AT1G20770, coiled-coil protein: ChIP-seq (seedling)
- SAUL1 (AT1G20780), senescence-associated E3 ubiquitin ligase 1: ChIP-seq (seedling)
- AT1G20816, outer envelope pore-like protein: ChIP-seq (seedling)
- CDKB2;2 (AT1G20930), cyclin-dependent kinase B2;2: ChIP-seq (seedling)
- AT1G21070, Nucleotide-sugar transporter family protein: ChIP-seq (seedling)
- AT1G21500, uncharacterized protein: ChIP-seq (seedling)
- AT1G21580, Zinc finger C-x8-C-x5-C-x3-H type family protein: ChIP-seq (seedling)
- SWI3C (AT1G21700), SWITCH/sucrose nonfermenting 3C: ChIP-seq (seedling)
- PDIL1-1 (AT1G21750), PDI-like 1-1: ChIP-seq (seedling)
- FBP7 (AT1G21760), F-box protein 7: ChIP-seq (seedling)
- AT1G22403, ncRNA: ChIP-seq (seedling)
- AT1G23201, GCK domain protein: ChIP-seq (seedling)
- AT1G23450, PPR superfamily protein: ChIP-seq (seedling)
- UGT74B1 (AT1G24100), UDP-glucosyl transferase 74B1: ChIP-seq (seedling)
- AT1G26640, Amino acid kinase family protein: ChIP-seq (seedling)
- AT1G27000, GRIP/coiled-coil protein, putative (DUF1664): ChIP-seq (seedling)
- AT1G27020, plant/protein: ChIP-seq (seedling)
- AT1G27050, homeobox leucine zipper protein: ChIP-seq (seedling)
- AT1G27330, Ribosome associated membrane protein RAMP4: ChIP-seq (seedling)
- AT1G27350, Ribosome associated membrane protein RAMP4: ChIP-seq (seedling)
- AT1G27420, Galactose oxidase/kelch repeat superfamily protein: ChIP-seq (seedling)
- AT1G27480, alpha/beta-Hydrolases superfamily protein: ChIP-seq (seedling)
- AT1G28160, Integrase-type DNA-binding superfamily protein: ChIP-seq (seedling)
- FIP1 (AT1G28200), FH interacting protein 1: ChIP-seq (seedling)
- NSL1 (AT1G28380), MAC/Perforin domain-containing protein: ChIP-seq (seedling)
- HSL1 (AT1G28440), HAESA-like 1: ChIP-seq (seedling)
- GRX480 (AT1G28480), Thioredoxin superfamily protein: ChIP-seq (seedling)
- AT1G28570, SGNH hydrolase-type esterase superfamily protein: ChIP-seq (seedling)
- AT1G28760, guanosine-3',5'-bis (diphosphate) 3'-pyrophosphohydrolase, putative (DUF2215): ChIP-seq (seedling)
- AT1G29025, Calcium-binding EF-hand family protein: ChIP-seq (seedling)
- AT1G29420, SAUR-like auxin-responsive protein family: ChIP-seq (seedling)
- AT1G29465, uncharacterized protein: ChIP-seq (seedling)
- AT1G29550, Eukaryotic initiation factor 4E protein: ChIP-seq (seedling)
- CAB2 (AT1G29920), chlorophyll A/B-binding protein 2: ChIP-seq (seedling)
- AT1G30660, nucleic acid binding protein: ChIP-seq (seedling)
- AT1G31410, putrescine-binding periplasmic protein-like protein: ChIP-seq (seedling)
- AT1G31750, proline-rich family protein: ChIP-seq (seedling)
- PUT1 (AT1G31820), Amino acid permease family protein: ChIP-seq (seedling)
- FdC2 (AT1G32550), 2Fe-2S ferredoxin-like superfamily protein: ChIP-seq (seedling)
- AT1G32690, DUF740 family protein: ChIP-seq (seedling)
- AT1G32780, GroES-like zinc-binding dehydrogenase family protein: ChIP-seq (seedling)
- GBSS1 (AT1G32900), UDP-Glycosyltransferase superfamily protein: ChIP-seq (seedling)
- AT1G33350, Pentatricopeptide repeat (PPR) superfamily protein: ChIP-seq (seedling)
- SAR1 (AT1G33410), SUPPRESSOR OF AUXIN RESISTANCE1: ChIP-seq (seedling)
- AT1G33480, RING/U-box superfamily protein: ChIP-seq (seedling)
- AT1G33500, tropomyosin: ChIP-seq (seedling)
- GXMT1 (AT1G33800), glucuronoxylan 4-O-methyltransferase-like protein (DUF579): ChIP-seq (seedling)
- AT1G33811, GDSL-like Lipase/Acylhydrolase superfamily protein: ChIP-seq (seedling)
- AT1G34040, Pyridoxal phosphate (PLP)-dependent transferases superfamily protein: ChIP-seq (seedling)
- AT1G34640, peptidase: ChIP-seq (seedling)
- AT1G35180, TRAM, LAG1 and CLN8 (TLC) lipid-sensing domain containing protein: ChIP-seq (seedling)
- AT1G35220, FAM91 carboxy-terminus protein: ChIP-seq (seedling)
- AT1G35250, Thioesterase superfamily protein: ChIP-seq (seedling)
- MLP165 (AT1G35260), MLP-like protein 165: ChIP-seq (seedling)
- AT1G35350, EXS (ERD1/XPR1/SYG1) family protein: ChIP-seq (seedling)
- AT1G36622, uncharacterized protein: ChIP-seq (seedling)
- CYCA1;1 (AT1G44110), Cyclin A1;1: ChIP-seq (seedling)
- AT1G44160, HSP40/DnaJ peptide-binding protein: ChIP-seq (seedling)
- AT1G44830, Integrase-type DNA-binding superfamily protein: ChIP-seq (seedling)
- AT1G45010, TRAM, LAG1 and CLN8 (TLC) lipid-sensing domain containing protein: ChIP-seq (seedling)
- AT1G45015, MD-2-related lipid recognition domain-containing protein: ChIP-seq (seedling)
- AT1G45170, outer envelope pore 24B-like protein: ChIP-seq (seedling)
- AT1G45231, S-adenosyl-L-methionine-dependent methyltransferases superfamily protein: ChIP-seq (seedling)
- SDH5 (AT1G47420), succinate dehydrogenase 5: ChIP-seq (seedling)
- SEC3A (AT1G47550), exocyst complex component sec3A: ChIP-seq (seedling)
- GA2OX4 (AT1G47990), gibberellin 2-oxidase 4: ChIP-seq (seedling)
- CHR18 (AT1G48310), chromatin remodeling factor18: ChIP-seq (seedling)
- AT1G48315, ncRNA: ChIP-seq (seedling)
- RHL1 (AT1G48380), root hair initiation protein root hairless 1 (RHL1): ChIP-seq (seedling)
- AT1G48440, B-cell receptor-associated 31-like protein: ChIP-seq (seedling)
- JAZ4 (AT1G48500), jasmonate-zim-domain protein 4: ChIP-seq (seedling)
- RACK1B_AT (AT1G48630), receptor for activated C kinase 1B: ChIP-seq (seedling)
- AT1G49470, transmembrane epididymal protein (DUF716): ChIP-seq (seedling)
- AT1G49610, F-box family protein: ChIP-seq (seedling)
- ICK5 (AT1G49620), Cyclin-dependent kinase inhibitor family protein: ChIP-seq (seedling)
- AT1G50110, D-aminoacid aminotransferase-like PLP-dependent enzymes superfamily protein: ChIP-seq (seedling)
- FTSH1 (AT1G50250), FTSH protease 1: ChIP-seq (seedling)
- THFS (AT1G50480), 10-formyltetrahydrofolate synthetase: ChIP-seq (seedling)
- ERF3 (AT1G50640), ethylene responsive element binding factor 3: ChIP-seq (seedling)
- AT1G51310, tRNA (5-methylaminomethyl-2-thiouridylate)-methyltransferase: ChIP-seq (seedling)
- AT1G51670, uncharacterized protein: ChIP-seq (seedling)
- AT1G52180, Aquaporin-like superfamily protein: ChIP-seq (seedling)
- AT1G52200, PLAC8 family protein: ChIP-seq (seedling)
- AT1G52590, Putative thiol-disulfide oxidoreductase DCC: ChIP-seq (seedling)
- AT1G52600, Peptidase S24/S26A/S26B/S26C family protein: ChIP-seq (seedling)
- CDT1 (AT1G52827), cadmium tolerance 1: ChIP-seq (seedling)
- IAA6 (AT1G52830), indole-3-acetic acid 6: ChIP-seq (seedling)
- AT1G53163, membrane-associated kinase regulator: ChIP-seq (seedling)
- AT1G53540, HSP20-like chaperones superfamily protein: ChIP-seq (seedling)
- GAMMA-H2AX (AT1G54690), gamma histone : ChIP-seq (seedling)
- AT1G55140, Ribonuclease III family protein: ChIP-seq (seedling)
- TBP2 (AT1G55520), TATA binding protein 2: ChIP-seq (seedling)
- AT1G56165, ncRNA: ChIP-seq (seedling)
- NF-YC2 (AT1G56170), nuclear factor Y, subunit C2: ChIP-seq (seedling)
- AT1G56345, Pseudouridine synthase family protein: ChIP-seq (seedling)
- AT1G56540, Disease resistance protein (TIR-NBS-LRR class) family: ChIP-seq (seedling)
- AT1G58037, Cysteine/Histidine-rich C1 domain family protein: ChIP-seq (seedling)
- MSL3 (AT1G58200), MSCS-like 3: ChIP-seq (seedling)
- CW9 (AT1G59620), Disease resistance protein (CC-NBS-LRR class) family: ChIP-seq (seedling)
- AT1G59960, NAD(P)-linked oxidoreductase superfamily protein: ChIP-seq (seedling)
- MIR859 (AT1G60072), ncRNA: ChIP-seq (seedling)
- AT1G60160, Potassium transporter family protein: ChIP-seq (seedling)
- AT1G60970, SNARE-like superfamily protein: ChIP-seq (seedling)
- AT1G61750, Receptor-like protein kinase-related family protein: ChIP-seq (seedling)
- AT1G62030, Cysteine/Histidine-rich C1 domain family protein: ChIP-seq (seedling)
- PTR6 (AT1G62200), Major facilitator superfamily protein: ChIP-seq (seedling)
- AT1G62760, Plant invertase/pectin methylesterase inhibitor superfamily protein: ChIP-seq (seedling)
- AT1G63290, Aldolase-type TIM barrel family protein: ChIP-seq (seedling)
- AT1G63390, flavin containing monooxygenase FMO GS-OX-like protein: ChIP-seq (seedling)
- AT1G63400, Pentatricopeptide repeat (PPR) superfamily protein: ChIP-seq (seedling)
- TOM7-2 (AT1G64220), translocase of outer membrane 7 kDa subunit 2: ChIP-seq (seedling)
- AT1G64255, MuDR family transposase: ChIP-seq (seedling)
- CDI (AT1G64980), Nucleotide-diphospho-sugar transferases superfamily protein: ChIP-seq (seedling)
- 4CL3 (AT1G65060), 4-coumarate:CoA ligase 3: ChIP-seq (seedling)
- AT1G65080, Membrane insertion protein, OxaA/YidC with tetratricopeptide repeat domain-containing protein: ChIP-seq (seedling)
- XTH17 (AT1G65310), xyloglucan endotransglucosylase/hydrolase 17: ChIP-seq (seedling)
- AT1G66780, MATE efflux family protein: ChIP-seq (seedling)
- AT1G67105, ncRNA: ChIP-seq (seedling)
- AT1G67190, F-box/RNI-like superfamily protein: ChIP-seq (seedling)
- AT1G67540, uncharacterized protein: ChIP-seq (seedling)
- URE (AT1G67550), urease: ChIP-seq (seedling)
- POLA2 (AT1G67630), DNA polymerase alpha 2: ChIP-seq (seedling)
- AT1G68260, Thioesterase superfamily protein: ChIP-seq (seedling)
- PDE337 (AT1G68450), VQ motif-containing protein: ChIP-seq (seedling)
- KCS6 (AT1G68530), 3-ketoacyl-CoA synthase 6: ChIP-seq (seedling)
- AT1G68680, SH3/FCH domain protein: ChIP-seq (seedling)
- ELF5A-3 (AT1G69410), eukaryotic elongation factor 5A-3: ChIP-seq (seedling)
- AGL94 (AT1G69540), AGAMOUS-like 94: ChIP-seq (seedling)
- GSTU11 (AT1G69930), glutathione S-transferase TAU 11: ChIP-seq (seedling)
- AOAT2 (AT1G70580), alanine-2-oxoglutarate aminotransferase 2: ChIP-seq (seedling)
- AT1G70600, Ribosomal protein L18e/L15 superfamily protein: ChIP-seq (seedling)
- ABCB26 (AT1G70610), transporter associated with antigen processing protein 1: ChIP-seq (seedling)
- AT1G71110, uncharacterized protein: ChIP-seq (seedling)
- AT1G71420, Tetratricopeptide repeat (TPR)-like superfamily protein: ChIP-seq (seedling)
- AT1G71430, uncharacterized protein: ChIP-seq (seedling)
- AT1G71530, Protein kinase superfamily protein: ChIP-seq (seedling)
- AT1G71780, WD repeat protein: ChIP-seq (seedling)
- AT1G72100, late embryogenesis abundant domain-containing protein / LEA domain-containing protein: ChIP-seq (seedling)
- AT1G72270, nucleolar pre-ribosomal-associated protein: ChIP-seq (seedling)
- ERO1 (AT1G72280), endoplasmic reticulum oxidoreductins 1: ChIP-seq (seedling)
- P40 (AT1G72370), 40s ribosomal protein SA: ChIP-seq (seedling)
- AT1G72570, Integrase-type DNA-binding superfamily protein: ChIP-seq (seedling)
- iqd8 (AT1G72670), IQ-domain 8: ChIP-seq (seedling)
- AT1G72850, Disease resistance protein (TIR-NBS class): ChIP-seq (seedling)
- AT1G72855, ncRNA: ChIP-seq (seedling)
- BGAL17 (AT1G72990), beta-galactosidase 17: ChIP-seq (seedling)
- AT1G73750, alpha/beta hydrolase family protein: ChIP-seq (seedling)
- BEE3 (AT1G73830), BR enhanced expression 3: ChIP-seq (seedling)
- ARP4A (AT1G73910), actin-related proteins 4A: ChIP-seq (seedling)
- ENO1 (AT1G74030), enolase 1: ChIP-seq (seedling)
- AT1G74120, Mitochondrial transcription termination factor family protein: ChIP-seq (seedling)
- AT1G74130, Rhomboid-related intramembrane serine protease family protein: ChIP-seq (seedling)
- AT1G74330, Protein kinase superfamily protein: ChIP-seq (seedling)
- JAC1 (AT1G75100), J-domain protein required for chloroplast accumulation response 1: ChIP-seq (seedling)
- CYP721A1 (AT1G75130), cytochrome P450, family 721, subfamily A, polypeptide 1: ChIP-seq (seedling)
- AT1G75140, uncharacterized protein: ChIP-seq (seedling)
- AT1G75880, SGNH hydrolase-type esterase superfamily protein: ChIP-seq (seedling)
- AT1G76220, hypothetical protein (DUF241): ChIP-seq (seedling)
- AT1G76570, Chlorophyll A-B binding family protein: ChIP-seq (seedling)
- COG0212 (AT1G76730), NagB/RpiA/CoA transferase-like superfamily protein: ChIP-seq (seedling)
- AT1G76740, uncharacterized protein: ChIP-seq (seedling)
- AT1G76940, RNA-binding (RRM/RBD/RNP motifs) family protein: ChIP-seq (seedling)
- VPS45 (AT1G77140), vacuolar protein sorting 45: ChIP-seq (seedling)
- AT1G78020, senescence-associated family protein, putative (DUF581): ChIP-seq (seedling)
- AT1G78480, Prenyltransferase family protein: ChIP-seq (seedling)
- emb1473 (AT1G78630), Ribosomal protein L13 family protein: ChIP-seq (seedling)
- UBC35 (AT1G78870), ubiquitin-conjugating enzyme 35: ChIP-seq (seedling)
- AT1G78895, Reticulon family protein: ChIP-seq (seedling)
- AT1G78910, Pseudouridine synthase family protein: ChIP-seq (seedling)
- AT1G78995, uncharacterized protein: ChIP-seq (seedling)
- HAC1 (AT1G79000), histone acetyltransferase of the CBP family 1: ChIP-seq (seedling)
- ALIS5 (AT1G79450), ALA-interacting subunit 5: ChIP-seq (seedling)
- TMM (AT1G80080), Leucine-rich repeat (LRR) family protein: ChIP-seq (seedling)
- AT1G80130, Tetratricopeptide repeat (TPR)-like superfamily protein: ChIP-seq (seedling)
- PTAC17 (AT1G80480), plastid transcriptionally active 17: ChIP-seq (seedling)
- FDM5 (AT1G80790), XH/XS domain-containing protein: ChIP-seq (seedling)
- MGT1 (AT1G80900), magnesium transporter 1: ChIP-seq (seedling)
- AT1G80910, vacuolar fusion CCZ1-like protein (DUF1712): ChIP-seq (seedling)
- AT2G01260, hypothetical protein (DUF789): ChIP-seq (seedling)
- RPI2 (AT2G01290), ribose-5-phosphate isomerase 2: ChIP-seq (seedling)
- AT2G01330, nucleotide binding protein: ChIP-seq (seedling)
- STL2P (AT2G01470), SEC12P-like 2 protein: ChIP-seq (seedling)
- MLP329 (AT2G01530), MLP-like protein 329: ChIP-seq (seedling)
- AT2G01720, Ribophorin I: ChIP-seq (seedling)
- AT2G01810, RING/FYVE/PHD zinc finger superfamily protein: ChIP-seq (seedling)
- AT2G02050, NADH-ubiquinone oxidoreductase B18 subunit: ChIP-seq (seedling)
- AT2G02160, CCCH-type zinc finger family protein: ChIP-seq (seedling)
- TOM3 (AT2G02180), tobamovirus multiplication protein 3: ChIP-seq (seedling)
- CAND1 (AT2G02560), cullin-associated and neddylation dissociated: ChIP-seq (seedling)
- AT2G02630, Cysteine/Histidine-rich C1 domain family protein: ChIP-seq (seedling)
- AT2G03550, alpha/beta-Hydrolases superfamily protein: ChIP-seq (seedling)
- AT2G03980, GDSL-like Lipase/Acylhydrolase superfamily protein: ChIP-seq (seedling)
- AT2G04100, MATE efflux family protein: ChIP-seq (seedling)
- LACS8 (AT2G04350), AMP-dependent synthetase and ligase family protein: ChIP-seq (seedling)
- AT2G12462, sterile alpha motif (SAM) domain protein: ChIP-seq (seedling)
- NUB1 (AT2G12550), ubiquitin-associated (UBA)/TS-N domain-containing protein: ChIP-seq (seedling)
- AT2G15630, Pentatricopeptide repeat (PPR) superfamily protein: ChIP-seq (seedling)
- SQN (AT2G15790), peptidyl-prolyl cis-trans isomerase / cyclophilin-40 (CYP40) / rotamase: ChIP-seq (seedling)
- ASE1 (AT2G16570), GLN phosphoribosyl pyrophosphate amidotransferase 1: ChIP-seq (seedling)
- AT2G16630, Pollen Ole e 1 allergen and extensin family protein: ChIP-seq (seedling)
- TOC132 (AT2G16640), multimeric translocon complex in the outer envelope membrane 132: ChIP-seq (seedling)
- AT2G17140, Pentatricopeptide repeat (PPR) superfamily protein: ChIP-seq (seedling)
- IRE1A (AT2G17520), Endoribonuclease/protein kinase IRE1-like protein: ChIP-seq (seedling)
- AT2G17580, Polynucleotide adenylyltransferase family protein: ChIP-seq (seedling)
- ATSERAT3;1 (AT2G17640), Trimeric LpxA-like enzymes superfamily protein: ChIP-seq (seedling)
- AT2G17670, Tetratricopeptide repeat (TPR)-like superfamily protein: ChIP-seq (seedling)
- MSRA5 (AT2G18030), Peptide methionine sulfoxide reductase family protein: ChIP-seq (seedling)
- AT2G18210, uncharacterized protein: ChIP-seq (seedling)
- AT2G18340, late embryogenesis abundant domain-containing protein / LEA domain-containing protein: ChIP-seq (seedling)
- SDH1-2 (AT2G18450), succinate dehydrogenase 1-2: ChIP-seq (seedling)
- LCV3 (AT2G18460), uncharacterized protein: ChIP-seq (seedling)
- AT2G19130, S-locus lectin protein kinase family protein: ChIP-seq (seedling)
- AT2G19350, transmembrane protein (DUF872): ChIP-seq (seedling)
- AT2G19385, zinc ion binding protein: ChIP-seq (seedling)
- AT2G19650, Cysteine/Histidine-rich C1 domain family protein: ChIP-seq (seedling)
- AT2G19930, RNA-dependent RNA polymerase family protein: ChIP-seq (seedling)
- AT2G19940, Putative N-acetyl-gamma-glutamyl-phosphate reductase: ChIP-seq (seedling)
- AT2G20100, basic helix-loop-helix (bHLH) DNA-binding superfamily protein: ChIP-seq (seedling)
- RPT2b (AT2G20140), AAA-type ATPase family protein: ChIP-seq (seedling)
- AT2G20142, Toll-Interleukin-Resistance (TIR) domain family protein: ChIP-seq (seedling)
- SUR1 (AT2G20610), Tyrosine transaminase family protein: ChIP-seq (seedling)
- AT2G21530, SMAD/FHA domain-containing protein: ChIP-seq (seedling)
- APL4 (AT2G21590), Glucose-1-phosphate adenylyltransferase family protein: ChIP-seq (seedling)
- AT2G22100, RNA-binding (RRM/RBD/RNP motifs) family protein: ChIP-seq (seedling)
- TPPE (AT2G22190), Haloacid dehalogenase-like hydrolase (HAD) superfamily protein: ChIP-seq (seedling)
- MIPS2 (AT2G22240), myo-inositol-1-phosphate synthase 2: ChIP-seq (seedling)
- AT2G22482, ncRNA: ChIP-seq (seedling)
- AT2G22610, Di-glucose binding protein with Kinesin motor domain-containing protein: ChIP-seq (seedling)
- MIR405a (AT2G22668), ncRNA: ChIP-seq (seedling)
- NAGS1 (AT2G22910), N-acetyl-l-glutamate synthase 1: ChIP-seq (seedling)
- AT2G23300, Leucine-rich repeat protein kinase family protein: ChIP-seq (seedling)
- AT2G23370, cyclin delta-3: ChIP-seq (seedling)
- ACL (AT2G23600), acetone-cyanohydrin lyase: ChIP-seq (seedling)
- AT2G24130, Leucine-rich receptor-like protein kinase family protein: ChIP-seq (seedling)
- AT2G24290, ubiquitin-associated protein (DUF1068): ChIP-seq (seedling)
- UBP19 (AT2G24640), ubiquitin-specific protease 19: ChIP-seq (seedling)
- AT2G24860, DnaJ/Hsp40 cysteine-rich domain superfamily protein: ChIP-seq (seedling)
- AT2G25260, Hyp O-arabinosyltransferase-like protein: ChIP-seq (seedling)
- AT2G25355, PNAS-3-like protein: ChIP-seq (seedling)
- AT2G25590, Plant Tudor-like protein: ChIP-seq (seedling)
- MOT1 (AT2G25680), molybdate transporter 1: ChIP-seq (seedling)
- emb1345 (AT2G26060), Transducin/WD40 repeat-like superfamily protein: ChIP-seq (seedling)
- AT2G26380, Leucine-rich repeat (LRR) family protein: ChIP-seq (seedling)
- SCAB1 (AT2G26770), plectin-like protein: ChIP-seq (seedling)
- AT2G26780, ARM repeat superfamily protein: ChIP-seq (seedling)
- CYP705A9 (AT2G27010), cytochrome P450, family 705, subfamily A, polypeptide 9: ChIP-seq (seedling)
- AT2G28600, P-loop containing nucleoside triphosphate hydrolases superfamily protein: ChIP-seq (seedling)
- KT1 (AT2G30070), potassium transporter 1: ChIP-seq (seedling)
- AT2G30720, Thioesterase/thiol ester dehydrase-isomerase superfamily protein: ChIP-seq (seedling)
- AT2G30945, ncRNA: ChIP-seq (seedling)
- AT2G31560, signal transducer/transcription protein, putative (DUF1685): ChIP-seq (seedling)
- AT2G31580, tRNAHis guanylyltransferase: ChIP-seq (seedling)
- AT2G32170, S-adenosyl-L-methionine-dependent methyltransferases superfamily protein: ChIP-seq (seedling)
- PTAC18 (AT2G32180), plastid transcriptionally active 18: ChIP-seq (seedling)
- AT2G32200, cysteine-rich/transmembrane domain A-like protein: ChIP-seq (seedling)
- AT2G33350, CCT motif family protein: ChIP-seq (seedling)
- AT2G33510, ATP-dependent RNA helicase: ChIP-seq (seedling)
- AT2G33847, uncharacterized protein: ChIP-seq (seedling)
- AT2G34355, Major facilitator superfamily protein: ChIP-seq (seedling)
- LHB1B2 (AT2G34420), photosystem II light harvesting complex protein B1B2: ChIP-seq (seedling)
- AT2G34610, cotton fiber protein: ChIP-seq (seedling)
- AT2G35040, AICARFT/IMPCHase bienzyme family protein: ChIP-seq (seedling)
- AT2G35050, kinase superfamily with octicosapeptide/Phox/Bem1p domain-containing protein: ChIP-seq (seedling)
- AT2G35155, Trypsin family protein: ChIP-seq (seedling)
- MEE29 (AT2G35340), helicase domain-containing protein: ChIP-seq (seedling)
- AT2G35640, Homeodomain-like superfamily protein: ChIP-seq (seedling)
- ERF38 (AT2G35700), ERF family protein 38: ChIP-seq (seedling)
- AT2G35840, Sucrose-6F-phosphate phosphohydrolase family protein: ChIP-seq (seedling)
- AT2G36350, Protein kinase superfamily protein: ChIP-seq (seedling)
- AT2G36500, CBS / octicosapeptide/Phox/Bemp1 (PB1) domains-containing protein: ChIP-seq (seedling)
- RAX2 (AT2G36890), Duplicated homeodomain-like superfamily protein: ChIP-seq (seedling)
- AT2G36895, D-tagatose-1,6-bisphosphate aldolase subunit: ChIP-seq (seedling)
- AT2G36940: ChIP-seq (seedling)
- AT2G37310, Pentatricopeptide repeat (PPR) superfamily protein: ChIP-seq (seedling)
- AT2G37700, Fatty acid hydroxylase superfamily: ChIP-seq (seedling)
- ZFP10 (AT2G37740), zinc-finger protein 10: ChIP-seq (seedling)
- AT2G38160, uncharacterized protein: ChIP-seq (seedling)
- AT2G38450, Sel1 repeat protein: ChIP-seq (seedling)
- AT2G38640, LURP-one-like protein (DUF567): ChIP-seq (seedling)
- AT2G38740, Haloacid dehalogenase-like hydrolase (HAD) superfamily protein: ChIP-seq (seedling)
- AT2G38823, uncharacterized protein: ChIP-seq (seedling)
- AT2G38920, SPX (SYG1/Pho81/XPR1) domain-containing protein / zinc finger (C3HC4-type RING finger) protein-like protein: ChIP-seq (seedling)
- AT2G39270, P-loop containing nucleoside triphosphate hydrolases superfamily protein: ChIP-seq (seedling)
- AT2G39280, Ypt/Rab-GAP domain of gyp1p superfamily protein: ChIP-seq (seedling)
- PGP1 (AT2G39290), phosphatidylglycerolphosphate synthase 1: ChIP-seq (seedling)
- MYB25 (AT2G39880), myb domain protein 25: ChIP-seq (seedling)
- ELF4 (AT2G40080), EARLY FLOWERING-like protein (DUF1313): ChIP-seq (seedling)
- WRKY54 (AT2G40750), WRKY DNA-binding protein 54: ChIP-seq (seedling)
- AT2G40860, protein kinase family protein / protein phosphatase 2C (PP2C) family protein: ChIP-seq (seedling)
- NTRC (AT2G41680), NADPH-dependent thioredoxin reductase C: ChIP-seq (seedling)
- AT2G41710, Integrase-type DNA-binding superfamily protein: ChIP-seq (seedling)
- AT2G41990, late embryogenesis abundant protein: ChIP-seq (seedling)
- AT2G42110, uncharacterized protein: ChIP-seq (seedling)
- AT2G42310, ESSS subunit of NADH:ubiquinone oxidoreductase (complex I) protein: ChIP-seq (seedling)
- AT2G42485, ncRNA: ChIP-seq (seedling)
- AT2G42490, Copper amine oxidase family protein: ChIP-seq (seedling)
- AT2G42720, FBD, F-box, Skp2-like and Leucine Rich Repeat domains containing protein: ChIP-seq (seedling)
- AT2G42750, DNAJ heat shock N-terminal domain-containing protein: ChIP-seq (seedling)
- AT2G42780, transcription elongation factor B polypeptide: ChIP-seq (seedling)
- CSY3 (AT2G42790), citrate synthase 3: ChIP-seq (seedling)
- AT2G42975, myosin-G heavy chain-like protein: ChIP-seq (seedling)
- AT2G43090, Aconitase/3-isopropylmalate dehydratase protein: ChIP-seq (seedling)
- AT2G43240, Nucleotide-sugar transporter family protein: ChIP-seq (seedling)
- UGT74F2 (AT2G43820), UDP-glucosyltransferase 74F2: ChIP-seq (seedling)
- AT2G43850, Integrin-linked protein kinase family: ChIP-seq (seedling)
- AT2G43990, GPI-anchored adhesin-like protein: ChIP-seq (seedling)
- MAP2A (AT2G44180), methionine aminopeptidase 2A: ChIP-seq (seedling)
- EDE1 (AT2G44190), ENDOSPERM DEFECTIVE protein (DUF566): ChIP-seq (seedling)
- AT2G44200, pre-mRNA splicing factor domain-containing protein: ChIP-seq (seedling)
- AT2G44700, Galactose oxidase/kelch repeat superfamily protein: ChIP-seq (seedling)
- AT2G44710, RNA-binding (RRM/RBD/RNP motifs) family protein: ChIP-seq (seedling)
- AT2G44940, Integrase-type DNA-binding superfamily protein: ChIP-seq (seedling)
- AT2G45030, Translation elongation factor EFG/EF2 protein: ChIP-seq (seedling)
- AT2G45060, alanine-tRNA ligase: ChIP-seq (seedling)
- AT2G45520, coiled-coil protein: ChIP-seq (seedling)
- AT2G45530, RING/U-box superfamily protein: ChIP-seq (seedling)
- AT2G45870, Bestrophin-like protein: ChIP-seq (seedling)
- AT2G46200, U11/U12 small nuclear ribonucleoprotein: ChIP-seq (seedling)
- SLD2 (AT2G46210), Fatty acid/sphingolipid desaturase: ChIP-seq (seedling)
- AT2G46290, Transducin/WD40 repeat-like superfamily protein: ChIP-seq (seedling)
- AT2G46300, Late embryogenesis abundant (LEA) hydroxyproline-rich glycoprotein family: ChIP-seq (seedling)
- GulLO2 (AT2G46750), D-arabinono-1,4-lactone oxidase family protein: ChIP-seq (seedling)
- AT2G47090, zinc ion binding/nucleic acid binding protein: ChIP-seq (seedling)
- AGP26 (AT2G47930), arabinogalactan protein 26: ChIP-seq (seedling)
- AT2G47970, Nuclear pore localization protein NPL4: ChIP-seq (seedling)
- CFM2 (AT3G01370), CRM family member 2: ChIP-seq (seedling)
- AT3G01435, uncharacterized protein: ChIP-seq (seedling)
- AT3G01710, TPX2 (targeting protein for Xklp2) protein family: ChIP-seq (seedling)
- AT3G01740, Mitochondrial ribosomal protein L37: ChIP-seq (seedling)
- AT3G01930, Major facilitator superfamily protein: ChIP-seq (seedling)
- AT3G02270, Trimeric LpxA-like enzyme: ChIP-seq (seedling)
- AT3G02530, TCP-1/cpn60 chaperonin family protein: ChIP-seq (seedling)
- AT3G02640, uncharacterized protein: ChIP-seq (seedling)
- AT3G03130, lisH domain-like protein: ChIP-seq (seedling)
- AT3G03240, alpha/beta-Hydrolases superfamily protein: ChIP-seq (seedling)
- AT3G03370, uncharacterized protein: ChIP-seq (seedling)
- DEG7 (AT3G03380), DegP protease 7: ChIP-seq (seedling)
- AT3G03456: ChIP-seq (seedling)
- RPS2 (AT3G03600), NB-ARC domain-containing disease resistance protein: ChIP-seq (seedling)
- CS26 (AT3G03630), cysteine synthase 26: ChIP-seq (seedling)
- AT3G03920, H/ACA ribonucleoprotein complex, subunit Gar1/Naf1 protein: ChIP-seq (seedling)
- AT3G04130, Tetratricopeptide repeat (TPR)-like superfamily protein: ChIP-seq (seedling)
- AT3G04230, Ribosomal protein S5 domain 2-like superfamily protein: ChIP-seq (seedling)
- AT3G04360, Calcium-dependent lipid-binding (CaLB domain) family protein: ChIP-seq (seedling)
- SUVR4 (AT3G04380), SET-domain containing protein lysine methyltransferase family protein: ChIP-seq (seedling)
- AT3G05130, paramyosin-like protein: ChIP-seq (seedling)
- AT3G05180, GDSL-like Lipase/Acylhydrolase superfamily protein: ChIP-seq (seedling)
- RECQI1 (AT3G05740), RECQ helicase l1: ChIP-seq (seedling)
- AT3G06180, Ribosomal protein L34e superfamily protein: ChIP-seq (seedling)
- AT3G06880, Transducin/WD40 repeat-like superfamily protein: ChIP-seq (seedling)
- PDE320 (AT3G06960), pigment defective 320: ChIP-seq (seedling)
- AT3G07000, Cysteine/Histidine-rich C1 domain family protein: ChIP-seq (seedling)
- NSN1 (AT3G07050), GTP-binding family protein: ChIP-seq (seedling)
- emb1974 (AT3G07060), NHL domain-containing protein: ChIP-seq (seedling)
- AT3G07110, Ribosomal protein L13 family protein: ChIP-seq (seedling)
- AT3G07150, amino acid-ligase: ChIP-seq (seedling)
- ATG10 (AT3G07525), autophagocytosis-associated family protein: ChIP-seq (seedling)
- AT3G07530, integrator complex subunit: ChIP-seq (seedling)
- AT3G07565, histone H2A deubiquitinase (DUF3755): ChIP-seq (seedling)
- AT3G07590, Small nuclear ribonucleoprotein family protein: ChIP-seq (seedling)
- SCPL27 (AT3G07990), serine carboxypeptidase-like 27: ChIP-seq (seedling)
- AT3G08520, Ribosomal protein L41 family: ChIP-seq (seedling)
- AT3G08990, Yippee family putative zinc-binding protein: ChIP-seq (seedling)
- AT3G09320, DHHC-type zinc finger family protein: ChIP-seq (seedling)
- AT3G09470, Major facilitator superfamily protein: ChIP-seq (seedling)
- AT3G09630, Ribosomal protein L4/L1 family: ChIP-seq (seedling)
- ADK1 (AT3G09820), dual specificity kinase 1: ChIP-seq (seedling)
- MDHAR (AT3G09940), monodehydroascorbate reductase: ChIP-seq (seedling)
- PRA1.A3 (AT3G11397), prenylated RAB acceptor 1.A3: ChIP-seq (seedling)
- AT3G11560, LETM1-like protein: ChIP-seq (seedling)
- ATFP8 (AT3G11730), Ras-related small GTP-binding family protein: ChIP-seq (seedling)
- AT3G11773, Thioredoxin superfamily protein: ChIP-seq (seedling)
- AT3G11930, Adenine nucleotide alpha hydrolases-like superfamily protein: ChIP-seq (seedling)
- AT3G12170, Chaperone DnaJ-domain superfamily protein: ChIP-seq (seedling)
- AT3G12350, F-box family protein: ChIP-seq (seedling)
- AT3G12430, Polynucleotidyl transferase, ribonuclease H-like superfamily protein: ChIP-seq (seedling)
- ALIS1 (AT3G12740), ALA-interacting subunit 1: ChIP-seq (seedling)
- AT3G12830, SAUR-like auxin-responsive protein family: ChIP-seq (seedling)
- AT3G12870, uncharacterized protein: ChIP-seq (seedling)
- RRP45a (AT3G12990), ribonuclease PH45A: ChIP-seq (seedling)
- AT3G13175, uncharacterized protein: ChIP-seq (seedling)
- VCS (AT3G13300), Transducin/WD40 repeat-like superfamily protein: ChIP-seq (seedling)
- AT3G13420, uncharacterized protein: ChIP-seq (seedling)
- TBP1 (AT3G13445), telomeric DNA binding protein 1: ChIP-seq (seedling)
- AT3G13480, nuclear polyadenylated RNA-binding protein: ChIP-seq (seedling)
- AT3G13680, F-box and associated interaction domains-containing protein: ChIP-seq (seedling)
- LSM1B (AT3G14080), Small nuclear ribonucleoprotein family protein: ChIP-seq (seedling)
- AT3G14380, Uncharacterized protein family (UPF0497): ChIP-seq (seedling)
- AT3G14580, Pentatricopeptide repeat (PPR) superfamily protein: ChIP-seq (seedling)
- DJ1A (AT3G14990), Class I glutamine amidotransferase-like superfamily protein: ChIP-seq (seedling)
- RIP1 (AT3G15000), cobalt ion binding protein: ChIP-seq (seedling)
- AT3G15290, 3-hydroxyacyl-CoA dehydrogenase family protein: ChIP-seq (seedling)
- AT3G15357, phosphopantothenoylcysteine decarboxylase subunit: ChIP-seq (seedling)
- AT3G15358, uncharacterized protein: ChIP-seq (seedling)
- PIFI (AT3G15840), post-illumination chlorophyll fluorescence increase: ChIP-seq (seedling)
- FAD5 (AT3G15850), fatty acid desaturase 5: ChIP-seq (seedling)
- RALF23 (AT3G16570), rapid alkalinization factor 23: ChIP-seq (seedling)
- AT3G16700, Fumarylacetoacetate (FAA) hydrolase family: ChIP-seq (seedling)
- ECT6 (AT3G17330), evolutionarily conserved C-terminal region 6: ChIP-seq (seedling)
- AT3G17640, Leucine-rich repeat (LRR) family protein: ChIP-seq (seedling)
- AT3G17680, Kinase interacting (KIP1-like) family protein: ChIP-seq (seedling)
- CNBT1 (AT3G17700), cyclic nucleotide-binding transporter 1: ChIP-seq (seedling)
- GAD5 (AT3G17760), glutamate decarboxylase 5: ChIP-seq (seedling)
- AT3G18510, ATP-dependent helicase/nuclease subunit: ChIP-seq (seedling)
- AT3G18640, Zinc finger C-x8-C-x5-C-x3-H type family protein: ChIP-seq (seedling)
- MKS1 (AT3G18690), MAP kinase substrate 1: ChIP-seq (seedling)
- AT3G19630, Radical SAM superfamily protein: ChIP-seq (seedling)
- ATHXK4 (AT3G20040), Hexokinase: ChIP-seq (seedling)
- CYP705A19 (AT3G20100), cytochrome P450, family 705, subfamily A, polypeptide 19: ChIP-seq (seedling)
- CYP705A22 (AT3G20130), cytochrome P450, family 705, subfamily A, polypeptide 22: ChIP-seq (seedling)
- GRP5 (AT3G20470), glycine-rich protein 5: ChIP-seq (seedling)
- DDL (AT3G20550), SMAD/FHA domain-containing protein: ChIP-seq (seedling)
- NDR1 (AT3G20600), Late embryogenesis abundant (LEA) hydroxyproline-rich glycoprotein family: ChIP-seq (seedling)
- UBP14 (AT3G20630), ubiquitin-specific protease 14: ChIP-seq (seedling)
- RBL (AT3G21060), Noc2p family: ChIP-seq (seedling)
- MKK5 (AT3G21220), MAP kinase kinase 5: ChIP-seq (seedling)
- AT3G21320, EARLY FLOWERING protein: ChIP-seq (seedling)
- HYR1 (AT3G21760), UDP-Glycosyltransferase superfamily protein: ChIP-seq (seedling)
- UGT71B8 (AT3G21800), UDP-glucosyl transferase 71B8: ChIP-seq (seedling)
- AT3G22415, uncharacterized protein: ChIP-seq (seedling)
- AT3G22570, Bifunctional inhibitor/lipid-transfer protein/seed storage 2S albumin superfamily protein: ChIP-seq (seedling)
- PBD1 (AT3G22630), 20S proteasome beta subunit D1: ChIP-seq (seedling)
- AT3G22670, Pentatricopeptide repeat (PPR) superfamily protein: ChIP-seq (seedling)
- DMC1 (AT3G22880), DNA repair (Rad51) family protein: ChIP-seq (seedling)
- bHLH34 (AT3G23210), basic helix-loop-helix (bHLH) DNA-binding superfamily protein: ChIP-seq (seedling)
- RTFL13 (AT3G23635), ROTUNDIFOLIA like 13: ChIP-seq (seedling)
- KINESIN-12B (AT3G23670), phragmoplast-associated kinesin-related protein: ChIP-seq (seedling)
- BAM1 (AT3G23920), beta-amylase 1: ChIP-seq (seedling)
- GFAT (AT3G24090), putative glucosamine-fructose-6-phosphate aminotransferase: ChIP-seq (seedling)
- AT3G24190, Protein kinase superfamily protein: ChIP-seq (seedling)
- AT3G24230, Pectate lyase family protein: ChIP-seq (seedling)
- MYB305 (AT3G24310), myb domain protein 305: ChIP-seq (seedling)
- AT3G24670, Pectin lyase-like superfamily protein: ChIP-seq (seedling)
- AT3G25805, uncharacterized protein: ChIP-seq (seedling)
- AT3G25855, Copper transport protein family: ChIP-seq (seedling)
- AT3G26550, Cysteine/Histidine-rich C1 domain family protein: ChIP-seq (seedling)
- ARO4 (AT3G26600), armadillo repeat only 4: ChIP-seq (seedling)
- LWD2 (AT3G26640), Transducin/WD40 repeat-like superfamily protein: ChIP-seq (seedling)
- AT3G26720, Glycosyl hydrolase family 38 protein: ChIP-seq (seedling)
- CCL (AT3G26740), CCR-like protein: ChIP-seq (seedling)
- AT3G26950, uncharacterized protein: ChIP-seq (seedling)
- TSO2 (AT3G27060), Ferritin/ribonucleotide reductase-like family protein: ChIP-seq (seedling)
- UKL5 (AT3G27440), uridine kinase-like 5: ChIP-seq (seedling)
- AT3G27540, beta-1,4-N-acetylglucosaminyltransferase family protein: ChIP-seq (seedling)
- AT3G27809, uncharacterized protein: ChIP-seq (seedling)

Regulon: MYBR1 regulon
Regulator gene: AT5G67300, myb domain protein r1
